Disease: Fronto-otopalatodigital syndromes
KEGG disease H00456
Category: Congenital malformation

Fronto-Otopalatodigital Osteodysplasia comprises four disorders that arise from missense mutations in FLNA encoding the actin-binding cytoskeletal protein filamin A. The disorders are inherited in X-linked fashion and characterized by a typical facial appearance and generalized osteodysplasia.

Genes:
  FLNA (filamin A)

Pathways:
  MAPK signaling pathway (hsa04010)
  Focal adhesion (hsa04510)

Subgroups:
  Otopalatodigital syndrome, type I
  Otopalatodigital syndrome, type II
  Melnick-Needles syndrome
  Frontometaphyseal dysplasia

Classification:
  Human diseases in ICD-11 classification > 20 Developmental anomalies > Multiple developmental anomalies or syndromes > LD25  Syndromes with face or limb anomalies as a major feature

Cross-references:
  ICD-11: LD25.1
  MeSH: C538064 C536065 C538089
  OMIM: 311300 304120 309350 305620

References:
  Verloes A et al. Fronto-otopalatodigital osteodysplasia: clinical evidence for a single entity encompassing Melnick-Needles syndrome, otopalatodigital syndrome types 1 and 2, and frontometaphyseal dysplasia. PMID:10706363 [description]
  Foley C et al. Expansion of the Spectrum of FLNA Mutations Associated with Melnick-Needles Syndrome. Mol Syndromol 1:121-126 (2010) PMID:21031081 [gene]
